PTPRN2-AS1 (Homo sapiens): relations recorded in Comparative Toxicogenomics Database

PTPRN2-AS1 is affected by bisphenol A [PMID 31601247].